OptFlux repository model iAP358: Serine and Glycine metabolism
Organism: an organism that the file does not name
7 reactions.

reaction | equation | compartment | EC | gene rule | PMID
serC | 2-oxoglutarate + phosphoserine <-> L-glutamate + 3-phosphohydroxypyruvate | cytoplasm | - | - | -
serA | NAD(+) + 3-phospho-D-glycerate <-> NADH + 3-phosphohydroxypyruvate | cytoplasm | - | - | -
unk | L-threonine <-> acetaldehyde + glycine | cytoplasm | - | - | -
glyA | 5,10-methylenetetrahydrofolate + H2O + glycine <-> L-serine + tetrahydrofolate | cytoplasm | - | - | -
sdaA | L-serine -> pyruvate + NH3 | cytoplasm | - | - | -
serB | H2O + phosphoserine <-> L-serine + phosphate | cytoplasm | - | - | -
sdaB | L-serine -> pyruvate + NH3 | cytoplasm | - | - | -